Organism: Xanthomonas oryzae pv. oryzae (strain MAFF 311018)

Member: Anhydro-N-acetylmuramic acid kinase, gene anmK (XOO0478), UniProt Q2P894, EC 2.7.1.170
  1,6-anhydro-N-acetyl-beta-muramate + ATP + H2O = N-acetyl-D-muramate 6-phosphate + ADP + H(+) [RHEA:24952]
  Function: Catalyzes the specific phosphorylation of 1,6-anhydro-N-acetylmuramic acid (anhMurNAc) with the simultaneous cleavage of the 1,6-anhydro ring, generating MurNAc-6-P. Is required for the utilization of anhMurNAc either imported from the medium or derived from its own cell wall murein, and thus plays a role in cell wall recycling.
  Evidence for the pathway: by sequence model

Pathway: 1,6-anhydro-N-acetylmuramate degradation (amino-sugar metabolism) in Xanthomonas oryzae pv. oryzae (strain MAFF 311018).
